Organism: Homo sapiens
Specific function: May be involved in zinc transport out of the cell, being a zinc-efflux transporter (By similarity).

Gene Ontology
Biological process: zinc ion transport
Cellular component: integral to membrane; plasma membrane
Molecular function: cation transmembrane transporter activity

Protein: Zinc transporter 10 (gene SLC30A10, UniProt Q6XR72, HMDBP12035, locus 1q41); also called ZnT-10, Solute carrier family 30 member 10